Il13: innate immunity interactions
Curated in InnateDB. Organism: Mus musculus.

Egr1 physically associates with Il13 promoter (physical association; Il13 DNA). chromatin immunoprecipitation assay, mast cell, bone marrow cell, PMID 21841136
Nfatc1 physically associates with Il13 promoter (physical association; Il13 DNA). chromatin immunoprecipitation assay, T-helper 2 cell, spleen, PMID 15229217
Nfatc2 physically associates with Il13 promoter (physical association; Il13 DNA). chromatin immunoprecipitation assay, T-helper 2 cell, spleen, PMID 15229217
Stat5a physically associates with Il13 promoter (physical association; Il13 DNA). chromatin immunoprecipitation assay, T-helper 2 cell, spleen, PMID 18820682
Stat5b physically associates with Il13 promoter (physical association; Il13 DNA). chromatin immunoprecipitation assay, T-helper 2 cell, spleen, PMID 18820682